A lipid-related gene of Drosophila melanogaster (LIPID MAPS Proteome Database).

EC Number: 2.5.1.-
Function: Prenyltransferase that mediates the formation of menaquinone-4 (MK-4), a vitamin K2 isoform, thereby acting as a mitochondrial electron carrier. Mediates the conversion of phylloquinone (PK) into MK-4, probably by cleaving the side chain of phylloquinone (PK) to release 2-methyl-1,4-naphthoquinone (menadione; K3) and then prenylating it with geranylgeranyl pyrophosphate (GGPP) to form MK-4. MK-4 acts as a membrane electron carrier downstream of a electron transport chain complex, improving mitochondrial oxygen consumption. {ECO:0000269 PubMed:22582012}.
Pathway: Quinol/quinone metabolism; menaquinone biosynthesis.
Similarity: Belongs to the UbiA prenyltransferase family. {ECO:0000305}.
Subcellular Location: Mitochondrion membrane {ECO:0000269 PubMed:22582012}; Multi-pass membrane protein {ECO:0000269 PubMed:22582012}.
GO function: prenyltransferase activity (IEA)
GO process: menaquinone biosynthetic process (IMP)
GO component: integral component of membrane (IEA); membrane (ISS); mitochondrion (IDA)
Domains: 1,4-dihydroxy-2-naphthoate octaprenyltransferase; UbiA prenyltransferase domain containing protein 1; UbiA prenyltransferase family

The entry described above is heix, heixuedian (Drosophila melanogaster).